A KEGG reference pathway (all organisms) (part 1 of 2)

[Reaction sequence 1]
1. 5-Phospho-alpha-D-ribose 1-diphosphate + L-Glutamine => 5-Phosphoribosylamine. Reaction R01072: 5-Phosphoribosylamine + Diphosphate + L-Glutamate <=> L-Glutamine + 5-Phospho-alpha-D-ribose 1-diphosphate + H2O [EC 2.4.2.14]. Catalysed by amidophosphoribosyltransferase (purF, PPAT, K00764). Genes: human PPAT; budding yeast ADE4; Arabidopsis ASE1, ASE2, ASE3; E. coli purF.
2. 5-Phosphoribosylamine => 5'-Phosphoribosylglycinamide. Reaction R04144: ATP + 5-Phosphoribosylamine + Glycine <=> ADP + Orthophosphate + 5'-Phosphoribosylglycinamide [EC 6.3.4.13]. Catalysed by phosphoribosylamine---glycine ligase (purD, K01945); phosphoribosylamine--glycine ligase / phosphoribosylglycinamide formyltransferase / phosphoribosylformylglycinamidine cyclo-ligase (GART, K11787); phosphoribosylamine--glycine ligase / phosphoribosylformylglycinamidine cyclo-ligase (ADE5, K11788); fusion protein PurCD (purCD, K13713). Genes: human GART; budding yeast ADE57; Arabidopsis PUR2; E. coli purD.
3. 5'-Phosphoribosylglycinamide => 5'-Phosphoribosyl-N-formylglycinamide. Reaction R04325: 10-Formyltetrahydrofolate + 5'-Phosphoribosylglycinamide <=> Tetrahydrofolate + 5'-Phosphoribosyl-N-formylglycinamide [EC 2.1.2.2]. Catalysed by phosphoribosylglycinamide formyltransferase (K00601); phosphoribosylglycinamide/phosphoribosylaminoimidazolecarboxamide formyltransferase (purNH, K01492); phosphoribosylglycinamide formyltransferase 1 (purN, K11175); phosphoribosylamine--glycine ligase / phosphoribosylglycinamide formyltransferase / phosphoribosylformylglycinamidine cyclo-ligase (GART, K11787). Genes: human GART; budding yeast ADE8; Arabidopsis AT1G31220; E. coli purN. Alternatively: Reaction R06974: Formate + ATP + 5'-Phosphoribosylglycinamide <=> ADP + Orthophosphate + 5'-Phosphoribosyl-N-formylglycinamide [EC 6.3.1.21]. Catalysed by phosphoribosylglycinamide formyltransferase 2 (purT, K08289). Genes: E. coli purT.
4. 5'-Phosphoribosyl-N-formylglycinamide => 2-(Formamido)-N1-(5'-phosphoribosyl)acetamidine. Reaction R04463: ATP + 5'-Phosphoribosyl-N-formylglycinamide + L-Glutamine + H2O <=> ADP + Orthophosphate + 2-(Formamido)-N1-(5'-phosphoribosyl)acetamidine + L-Glutamate [EC 6.3.5.3]. Catalysed by phosphoribosylformylglycinamidine synthase (PFAS, purL, K01952); phosphoribosylformylglycinamidine synthase subunit PurS (purS, K23264); phosphoribosylformylglycinamidine synthase subunit PurQ / glutaminase (purQ, K23265); phosphoribosylformylglycinamidine synthase subunit PurL (purL, K23269); phosphoribosylformylglycinamidine synthase subunit PurSL (purSL, K23270). Genes: human PFAS; budding yeast ADE6; Arabidopsis PUR4; E. coli purL.
5. 2-(Formamido)-N1-(5'-phosphoribosyl)acetamidine => Aminoimidazole ribotide. Reaction R04208: ATP + 2-(Formamido)-N1-(5'-phosphoribosyl)acetamidine <=> ADP + Orthophosphate + Aminoimidazole ribotide [EC 6.3.3.1]. Catalysed by phosphoribosylformylglycinamidine cyclo-ligase (purM, K01933); phosphoribosylamine--glycine ligase / phosphoribosylglycinamide formyltransferase / phosphoribosylformylglycinamidine cyclo-ligase (GART, K11787); phosphoribosylamine--glycine ligase / phosphoribosylformylglycinamidine cyclo-ligase (ADE5, K11788). Genes: human GART; budding yeast ADE57; Arabidopsis PUR5; E. coli purM.
6. Aminoimidazole ribotide => 5-Carboxyamino-1-(5-phospho-D-ribosyl)imidazole. Reaction R07404: ATP + Aminoimidazole ribotide + HCO3- <=> ADP + Orthophosphate + 5-Carboxyamino-1-(5-phospho-D-ribosyl)imidazole [EC 6.3.4.18]. Catalysed by 5-(carboxyamino)imidazole ribonucleotide synthase (purK, K01589). Genes: E. coli purK.
7. Reaction R07405: 5-Carboxyamino-1-(5-phospho-D-ribosyl)imidazole <=> 1-(5-Phospho-D-ribosyl)-5-amino-4-imidazolecarboxylate [EC 5.4.99.18]. Catalysed by 5-(carboxyamino)imidazole ribonucleotide mutase (purE, K01588). Genes: E. coli purE.
  Alternative to steps 6-7: Aminoimidazole ribotide <=> 1-(5-Phospho-D-ribosyl)-5-amino-4-imidazolecarboxylate. Reaction R04209: 1-(5-Phospho-D-ribosyl)-5-amino-4-imidazolecarboxylate <=> Aminoimidazole ribotide + CO2 [EC 4.1.1.21]. Catalysed by phosphoribosylaminoimidazole carboxylase / phosphoribosylaminoimidazole-succinocarboxamide synthase (PAICS, K01587); phosphoribosylaminoimidazole carboxylase (ADE2, K11808). Genes: human PAICS; budding yeast ADE2; Arabidopsis AT2G37690.
8. 1-(5-Phospho-D-ribosyl)-5-amino-4-imidazolecarboxylate <=> 1-(5'-Phosphoribosyl)-5-amino-4-(N-succinocarboxamide)-imidazole. Reaction R04591: ATP + 1-(5-Phospho-D-ribosyl)-5-amino-4-imidazolecarboxylate + L-Aspartate <=> ADP + Orthophosphate + 1-(5'-Phosphoribosyl)-5-amino-4-(N-succinocarboxamide)-imidazole [EC 6.3.2.6]. Catalysed by phosphoribosylaminoimidazole carboxylase / phosphoribosylaminoimidazole-succinocarboxamide synthase (PAICS, K01587); phosphoribosylaminoimidazole-succinocarboxamide synthase (purC, K01923); fusion protein PurCD (purCD, K13713). Genes: human PAICS; budding yeast ADE1; Arabidopsis PUR7; E. coli purC.
9. 1-(5'-Phosphoribosyl)-5-amino-4-(N-succinocarboxamide)-imidazole <=> 1-(5'-Phosphoribosyl)-5-amino-4-imidazolecarboxamide. Reaction R04559: 1-(5'-Phosphoribosyl)-5-amino-4-(N-succinocarboxamide)-imidazole <=> Fumarate + 1-(5'-Phosphoribosyl)-5-amino-4-imidazolecarboxamide [EC 4.3.2.2]. Catalysed by adenylosuccinate lyase (purB, ADSL, K01756). Genes: human ADSL; budding yeast ADE13; Arabidopsis AT1G36280, AT4G18440; E. coli purB.
10. 1-(5'-Phosphoribosyl)-5-amino-4-imidazolecarboxamide => 1-(5'-Phosphoribosyl)-5-formamido-4-imidazolecarboxamide. Reaction R04560: 10-Formyltetrahydrofolate + 1-(5'-Phosphoribosyl)-5-amino-4-imidazolecarboxamide <=> Tetrahydrofolate + 1-(5'-Phosphoribosyl)-5-formamido-4-imidazolecarboxamide [EC 2.1.2.3]. Catalysed by phosphoribosylaminoimidazolecarboxamide formyltransferase / IMP cyclohydrolase (purH, K00602); phosphoribosylglycinamide/phosphoribosylaminoimidazolecarboxamide formyltransferase (purNH, K01492). Genes: human ATIC; budding yeast ADE16, ADE17; Arabidopsis AT2G35040; E. coli purH. Alternatively: Reaction R06975: Formate + ATP + 1-(5'-Phosphoribosyl)-5-amino-4-imidazolecarboxamide <=> ADP + Orthophosphate + 1-(5'-Phosphoribosyl)-5-formamido-4-imidazolecarboxamide [EC 6.3.4.23]. Catalysed by 5-formaminoimidazole-4-carboxamide-1-(beta)-D-ribofuranosyl 5'-monophosphate synthetase (purP, K06863).
11. 1-(5'-Phosphoribosyl)-5-formamido-4-imidazolecarboxamide <=> IMP. Reaction R01127: IMP + H2O <=> 1-(5'-Phosphoribosyl)-5-formamido-4-imidazolecarboxamide [EC 3.5.4.10]. Catalysed by phosphoribosylaminoimidazolecarboxamide formyltransferase / IMP cyclohydrolase (purH, K00602); IMP cyclohydrolase (purO, K11176). Genes: human ATIC; budding yeast ADE16, ADE17; Arabidopsis AT2G35040; E. coli purH.

[Reaction sequence 2]
1. AMP => IMP. Reaction R00181: AMP + H2O <=> IMP + Ammonia [EC 3.5.4.17, 3.5.4.6]. Catalysed by AMP deaminase (AMPD, K01490). Genes: human AMPD1, AMPD2, AMPD3; budding yeast AMD1; Arabidopsis FAC1.
2. IMP => Inosine. Reaction R01126: IMP + H2O <=> Inosine + Orthophosphate [EC 3.1.3.5, 3.1.3.99, 3.1.3.-]. Catalysed by 5'-nucleotidase (K01081); 5'-nucleotidase (nagD, K02566); 5'/3'-nucleotidase (surE, K03787); 2',3'-cyclic-nucleotide 2'-phosphodiesterase / 3'-nucleotidase / 5'-nucleotidase (yfkN, K08693); 5'-nucleotidase / UDP-sugar diphosphatase (ushA, K11751); IMP and pyridine-specific 5'-nucleotidase (ISN1, K18550); 5'-nucleotidase (NT5E, CD73, K19970); GMP/IMP 5'-nucleotidase (yrfG, K20881). Genes: human NT5C1B-RDH14, NT5C3B, NT5C2, NT5DC4, NT5C, NT5E, NT5C3A, NT5M, NT5C1A, NT5C1B; budding yeast ISN1; Arabidopsis AT1G72880, AT4G14930; E. coli umpH, umpG, ushA, yrfG.
3. From the substrate of step 1: AMP => Adenosine. Reaction R00183: AMP + H2O <=> Adenosine + Orthophosphate [EC 3.1.3.5]. Catalysed by 5'-nucleotidase (K01081); 5'-nucleotidase (nagD, K02566); 5'/3'-nucleotidase (surE, K03787); 2',3'-cyclic-nucleotide 2'-phosphodiesterase / 3'-nucleotidase / 5'-nucleotidase (yfkN, K08693); 5'-nucleotidase / UDP-sugar diphosphatase (ushA, K11751); 5'-nucleotidase (NT5E, CD73, K19970). Genes: human NT5C1B-RDH14, NT5C3B, NT5C2, NT5DC4, NT5C, NT5E, NT5C3A, NT5M, NT5C1A, NT5C1B; Arabidopsis AT1G72880, AT4G14930; E. coli umpH, umpG, ushA.
4. Adenosine => Inosine. Reaction R01560: Adenosine + H2O <=> Inosine + Ammonia [EC 3.5.4.4]. Catalysed by adenosine deaminase (add, ADA, K01488); purine-nucleoside/S-methyl-5'-thioadenosine phosphorylase / adenosine deaminase (LACC1, yfiH, K05810); adenosine deaminase CECR1 (CECR1, ADA2, K19572). Genes: human ADA, LACC1, ADA2; E. coli add, yfiH.
5. Inosine <=> Hypoxanthine. Reaction R01863: Inosine + Orthophosphate <=> Hypoxanthine + alpha-D-Ribose 1-phosphate [EC 2.4.2.1, 2.4.2.15]. Catalysed by purine-nucleoside phosphorylase (punA, PNP, K03783); purine-nucleoside phosphorylase (deoD, K03784); purine-nucleoside/S-methyl-5'-thioadenosine phosphorylase / adenosine deaminase (LACC1, yfiH, K05810); purine/pyrimidine-nucleoside phosphorylase (ppnP, K09913). Genes: human PNP, LACC1; budding yeast PNP1; E. coli xapA, deoD, yfiH, ppnP.
6. Hypoxanthine => Xanthine. Reaction R01768: Hypoxanthine + NAD+ + H2O <=> Xanthine + NADH + H+ [EC 1.17.1.4]. Catalysed by xanthine dehydrogenase molybdenum-binding subunit (ygeS, xdhA, K00087); xanthine dehydrogenase/oxidase (XDH, K00106); xanthine dehydrogenase YagR molybdenum-binding subunit (yagR, K11177); xanthine dehydrogenase YagS FAD-binding subunit (yagS, K11178); xanthine dehydrogenase FAD-binding subunit (ygeT, xdhB, K13479); xanthine dehydrogenase iron-sulfur-binding subunit (ygeU, xdhC, K13480); xanthine dehydrogenase small subunit (xdhA, K13481); xanthine dehydrogenase large subunit (xdhB, K13482); xanthine dehydrogenase YagT iron-sulfur-binding subunit (yagT, K13483). Genes: human XDH; Arabidopsis XDH1, XDH2; E. coli xdhA, paoC, paoB, xdhB, xdhC, paoA. Alternatively: Reaction R01769: Hypoxanthine + Oxygen + H2O <=> Xanthine + Hydrogen peroxide [EC 1.17.3.2]. Catalysed by xanthine dehydrogenase/oxidase (XDH, K00106). Genes: human XDH; Arabidopsis XDH1, XDH2.
7. Xanthine => Urate. Reaction R02103: Xanthine + NAD+ + H2O <=> Urate + NADH + H+ [EC 1.17.1.4]. Catalysed by xanthine dehydrogenase molybdenum-binding subunit (ygeS, xdhA, K00087); xanthine dehydrogenase/oxidase (XDH, K00106); xanthine dehydrogenase YagR molybdenum-binding subunit (yagR, K11177); xanthine dehydrogenase YagS FAD-binding subunit (yagS, K11178); xanthine dehydrogenase FAD-binding subunit (ygeT, xdhB, K13479); xanthine dehydrogenase iron-sulfur-binding subunit (ygeU, xdhC, K13480); xanthine dehydrogenase small subunit (xdhA, K13481); xanthine dehydrogenase large subunit (xdhB, K13482); xanthine dehydrogenase YagT iron-sulfur-binding subunit (yagT, K13483). Genes: human XDH; Arabidopsis XDH1, XDH2; E. coli xdhA, paoC, paoB, xdhB, xdhC, paoA. Alternatively: Reaction R02107: Xanthine + H2O + Oxygen <=> Urate + Hydrogen peroxide [EC 1.17.3.2]. Catalysed by xanthine dehydrogenase/oxidase (XDH, K00106). Genes: human XDH; Arabidopsis XDH1, XDH2.

[Reaction sequence 3]
1. Xanthine => Urate. Reaction R02103 (ygeS, XDH, yagR, yagS, ygeT, ygeU, xdhA, xdhB, yagT), as in step 7 of reaction sequence 2. Alternatively: Reaction R02107 (XDH), as in step 7 of reaction sequence 2.
2. Urate => 5-Hydroxyisourate. Reaction R02106: Urate + Oxygen + H2O <=> 5-Hydroxyisourate + Hydrogen peroxide [EC 1.7.3.3]. Catalysed by urate oxidase (uaZ, K00365); urate oxidase / 2-oxo-4-hydroxy-4-carboxy-5-ureidoimidazoline decarboxylase (pucL, K16838). Genes: Arabidopsis AT2G26230. Alternatively: Reaction R09514: Urate + NADH + H+ + Oxygen <=> 5-Hydroxyisourate + NAD+ + H2O [EC 1.14.13.113]. Catalysed by FAD-dependent urate hydroxylase (hpxO, K16839); FAD-dependent urate hydroxylase (hpyO, K22879).
3. 5-Hydroxyisourate => 5-Hydroxy-2-oxo-4-ureido-2,5-dihydro-1H-imidazole-5-carboxylate. Reaction R06601: 5-Hydroxyisourate + H2O <=> 5-Hydroxy-2-oxo-4-ureido-2,5-dihydro-1H-imidazole-5-carboxylate [EC 3.5.2.17]. Catalysed by 5-hydroxyisourate hydrolase (uraH, pucM, K07127); 5-hydroxyisourate hydrolase / 2-oxo-4-hydroxy-4-carboxy-5-ureidoimidazoline decarboxylase (TTHL, K13484); hydroxyisourate hydrolase (HIUH, K19964). Genes: Arabidopsis TTL; E. coli hiuH.
4. 5-Hydroxy-2-oxo-4-ureido-2,5-dihydro-1H-imidazole-5-carboxylate => (S)-Allantoin. Reaction R06604: 5-Hydroxy-2-oxo-4-ureido-2,5-dihydro-1H-imidazole-5-carboxylate <=> (S)-Allantoin + CO2 [EC 4.1.1.97]. Catalysed by 5-hydroxyisourate hydrolase / 2-oxo-4-hydroxy-4-carboxy-5-ureidoimidazoline decarboxylase (TTHL, K13484); 2-oxo-4-hydroxy-4-carboxy-5-ureidoimidazoline decarboxylase (PRHOXNB, URAD, K13485); urate oxidase / 2-oxo-4-hydroxy-4-carboxy-5-ureidoimidazoline decarboxylase (pucL, K16838); 2-oxo-4-hydroxy-4-carboxy-5-ureidoimidazoline decarboxylase (hpxQ, K16840). Genes: human URAD; Arabidopsis TTL.
5. (S)-Allantoin <=> Allantoate. Reaction R02425: (S)-Allantoin + H2O <=> Allantoate [EC 3.5.2.5]. Catalysed by allantoinase (allB, K01466); allantoinase (hpxB, K16842). Genes: budding yeast DAL1; Arabidopsis ALN; E. coli allB.
6. Allantoate <=> Urea. Reaction R02422: Allantoate + H2O <=> (S)-Ureidoglycolate + Urea [EC 3.5.3.4]. Catalysed by allantoicase (alc, ALLC, K01477). Genes: human ALLC; budding yeast DAL2.

[Reaction sequence 4]
1. IMP => N6-(1,2-Dicarboxyethyl)-AMP. Reaction R01135: GTP + IMP + L-Aspartate <=> GDP + Orthophosphate + N6-(1,2-Dicarboxyethyl)-AMP [EC 6.3.4.4]. Catalysed by adenylosuccinate synthase (purA, ADSS, K01939). Genes: human ADSS1, ADSS2; budding yeast ADE12; Arabidopsis ADSS; E. coli purA.
2. N6-(1,2-Dicarboxyethyl)-AMP => AMP. Reaction R01083: N6-(1,2-Dicarboxyethyl)-AMP <=> Fumarate + AMP [EC 4.3.2.2]. Catalysed by adenylosuccinate lyase (purB, ADSL, K01756). Genes: human ADSL; budding yeast ADE13; Arabidopsis AT1G36280, AT4G18440; E. coli purB.
3. AMP <=> ADP. Reaction R00127: ATP + AMP <=> 2 ADP [EC 2.7.4.3]. Catalysed by adenylate kinase (adk, AK, K00939); adenylate kinase (AK6, FAP7, K18532); adenylate/nucleoside-diphosphate kinase (AK9, K18533). Genes: human 100507855, AK7, AK8, AK1, AK2, AK4, AK5, 390877, AK6, AK9; budding yeast ADK1, FAP7; Arabidopsis ADK, AT2G39270, AT3G01820, AT5G35170, AMK2, AT5G50370, ADK1, AAK6; E. coli adk. Alternatively: Reaction R00333: Nucleoside triphosphate + AMP <=> NDP + ADP [EC 2.7.4.10]. Catalysed by nucleoside-triphosphate--adenylate kinase (AK3, K00944). Genes: human AK3; budding yeast ADK2.
4. ADP <=> ATP. Reaction R00331: ATP + NDP <=> ADP + Nucleoside triphosphate [EC 2.7.4.6]. Catalysed by nucleoside-diphosphate kinase (ndk, NME, K00940); adenylate/nucleoside-diphosphate kinase (AK9, K18533). Genes: human NME6, NME7, NME1, NME2, NME3, NME4, NME1-NME2, NME5, AK9; budding yeast YNK1; Arabidopsis NDPK1, NDPK3, AT4G23900, NDPK2; E. coli ndk.

[Reaction sequence 5]
1. IMP => Xanthosine 5'-phosphate. Reaction R01130: IMP + NAD+ + H2O <=> Xanthosine 5'-phosphate + NADH + H+ [EC 1.1.1.205]. Catalysed by IMP dehydrogenase (IMPDH, guaB, K00088). Genes: human IMPDH1, IMPDH2; budding yeast IMD2, IMD3, IMD4; Arabidopsis AT1G16350, AT1G79470; E. coli guaB.
2. Xanthosine 5'-phosphate => GMP. Reaction R01230: ATP + Xanthosine 5'-phosphate + Ammonia <=> AMP + Diphosphate + GMP [EC 6.3.5.2]. Catalysed by GMP synthase (glutamine-hydrolysing) (guaA, GMPS, K01951). Genes: human GMPS; budding yeast GUA1; Arabidopsis AT1G63660; E. coli guaA. Alternatively: Reaction R01231: ATP + Xanthosine 5'-phosphate + L-Glutamine + H2O <=> AMP + Diphosphate + GMP + L-Glutamate [EC 6.3.5.2]. Catalysed by GMP synthase (glutamine-hydrolysing) (guaA, GMPS, K01951). Genes: human GMPS; budding yeast GUA1; Arabidopsis AT1G63660; E. coli guaA.
3. GMP <=> GDP. Reaction R00332: ATP + GMP <=> ADP + GDP [EC 2.7.4.8]. Catalysed by guanylate kinase (gmk, GUK1, K00942). Genes: human GUK1; budding yeast GUK1; Arabidopsis GK-1, AT3G06200, AGK2; E. coli gmk.
4. GDP <=> GTP. Reaction R00330: ATP + GDP <=> ADP + GTP [EC 2.7.4.6]. Catalysed by nucleoside-diphosphate kinase (ndk, NME, K00940); adenylate/nucleoside-diphosphate kinase (AK9, K18533). Genes: human NME6, NME7, NME1, NME2, NME3, NME4, NME1-NME2, NME5, AK9; budding yeast YNK1; Arabidopsis NDPK1, NDPK3, AT4G23900, NDPK2; E. coli ndk.

[Reaction sequence 6]
1. GMP => Guanosine. Reaction R01227: GMP + H2O <=> Guanosine + Orthophosphate [EC 3.1.3.5, 3.1.3.-]. Catalysed by 5'-nucleotidase (K01081); 5'-nucleotidase (nagD, K02566); 5'/3'-nucleotidase (surE, K03787); 2',3'-cyclic-nucleotide 2'-phosphodiesterase / 3'-nucleotidase / 5'-nucleotidase (yfkN, K08693); 5'-nucleotidase / UDP-sugar diphosphatase (ushA, K11751); 5'-nucleotidase (NT5E, CD73, K19970); GMP/IMP 5'-nucleotidase (yrfG, K20881). Genes: human NT5C1B-RDH14, NT5C3B, NT5C2, NT5DC4, NT5C, NT5E, NT5C3A, NT5M, NT5C1A, NT5C1B; Arabidopsis AT1G72880, AT4G14930; E. coli umpH, umpG, ushA, yrfG.
2. Guanosine <=> Guanine. Reaction R02147: Guanosine + Orthophosphate <=> Guanine + alpha-D-Ribose 1-phosphate [EC 2.4.2.1, 2.4.2.15]. Catalysed by purine-nucleoside phosphorylase (punA, PNP, K03783); purine-nucleoside phosphorylase (deoD, K03784); purine-nucleoside/S-methyl-5'-thioadenosine phosphorylase / adenosine deaminase (LACC1, yfiH, K05810); purine/pyrimidine-nucleoside phosphorylase (ppnP, K09913); guanosine phosphorylase (K26211); guanosine phosphorylase (K26212). Genes: human PNP, LACC1; budding yeast PNP1; E. coli xapA, deoD, yfiH, ppnP.
3. Guanine => Xanthine. Reaction R01676: Guanine + H2O <=> Xanthine + Ammonia [EC 3.5.4.3]. Catalysed by guanine deaminase (guaD, GDA, K01487). Genes: human GDA; budding yeast GUD1; E. coli guaD.
4. Xanthine => Urate. Reaction R02103 (ygeS, XDH, yagR, yagS, ygeT, ygeU, xdhA, xdhB, yagT), as in step 7 of reaction sequence 2. Alternatively: Reaction R02107 (XDH), as in step 7 of reaction sequence 2.

[Reaction sequence 7]
1. D-Ribose 5-phosphate => 5-Phospho-alpha-D-ribose 1-diphosphate. Reaction R01049: ATP + D-Ribose 5-phosphate <=> AMP + 5-Phospho-alpha-D-ribose 1-diphosphate [EC 2.7.6.1]. Catalysed by ribose-phosphate pyrophosphokinase (PRPS, prsA, K00948). Genes: human PRPS1L1, PRPS1, PRPS2; budding yeast PRS4, PRS2, PRS3, PRS1, PRS5; Arabidopsis PRS2, AT2G35390, AT2G44530; E. coli prs.

[Further reactions]
  1-(5'-Phosphoribosyl)-5-amino-4-imidazolecarboxamide <=> 5-Amino-4-imidazolecarboxyamide. Reaction R04378: 1-(5'-Phosphoribosyl)-5-amino-4-imidazolecarboxamide + Diphosphate <=> 5-Amino-4-imidazolecarboxyamide + 5-Phospho-alpha-D-ribose 1-diphosphate [EC 2.4.2.7]. Catalysed by adenine phosphoribosyltransferase (APRT, apt, K00759). Genes: human APRT; budding yeast APT2, APT1; Arabidopsis APT1, APT2, APT4, APT3, APT5; E. coli apt.
  AMP => Adenine. Reaction R00182: AMP + H2O <=> Adenine + D-Ribose 5-phosphate [EC 3.2.2.4]. Catalysed by AMP nucleosidase (amn, K01241); pyrimidine/purine-5'-nucleotide nucleosidase (ppnN, K06966). Genes: E. coli amn, ppnN.
  Adenine => Hypoxanthine. Reaction R01244: Adenine + H2O <=> Hypoxanthine + Ammonia [EC 3.5.4.2]. Catalysed by adenine deaminase (ade, K01486); adenine deaminase (ade, K21053). Genes: budding yeast AAH1; E. coli adeD.
  Hypoxanthine => IMP. Reaction R01132: IMP + Diphosphate <=> Hypoxanthine + 5-Phospho-alpha-D-ribose 1-diphosphate [EC 2.4.2.8]. Catalysed by hypoxanthine phosphoribosyltransferase (hprT, hpt, K00760); bifunctional protein TilS/HprT (tilS-hprT, K15780); hypoxanthine phosphoribosyltransferase (HPT1, K19836). Genes: human HPRT1; budding yeast HPT1; Arabidopsis HGPT; E. coli hpt.
  Adenine <=> Deoxyadenosine. Reaction R02557: Deoxyadenosine + Orthophosphate <=> Adenine + 2-Deoxy-D-ribose 1-phosphate [EC 2.4.2.1]. Catalysed by purine-nucleoside phosphorylase (punA, PNP, K03783); purine-nucleoside phosphorylase (deoD, K03784). Genes: human PNP; budding yeast PNP1; E. coli xapA, deoD.
  Deoxyadenosine => dAMP. Reaction R02089: ATP + Deoxyadenosine <=> ADP + dAMP [EC 2.7.1.145, 2.7.1.76]. Catalysed by deoxycitidine/deoxyadenosine/deoxyguanosine kinase (DCK, K00893); deoxynucleoside kinase (dnk, K05961); deoxyadenosine kinase (dak, K10353); deoxyadenosine/deoxycytidine kinase (dck, K15519). Genes: human DCK.
  dAMP <=> dADP. Reaction R01547: ATP + dAMP <=> ADP + dADP [EC 2.7.4.11, 2.7.4.3]. Catalysed by adenylate kinase (adk, AK, K00939); adenylate kinase (AK6, FAP7, K18532); adenylate/nucleoside-diphosphate kinase (AK9, K18533). Genes: human 100507855, AK7, AK8, AK1, AK2, AK4, AK5, 390877, AK6, AK9; budding yeast ADK1, FAP7; Arabidopsis ADK, AT2G39270, AT3G01820, AT5G35170, AMK2, AT5G50370, ADK1, AAK6; E. coli adk.
  dADP <=> dATP. Reaction R01137: ATP + dADP <=> ADP + dATP [EC 2.7.4.6]. Catalysed by nucleoside-diphosphate kinase (ndk, NME, K00940); adenylate/nucleoside-diphosphate kinase (AK9, K18533). Genes: human NME6, NME7, NME1, NME2, NME3, NME4, NME1-NME2, NME5, AK9; budding yeast YNK1; Arabidopsis NDPK1, NDPK3, AT4G23900, NDPK2; E. coli ndk.
  dATP <=> dADP. Reaction R01138: dATP + Pyruvate <=> dADP + Phosphoenolpyruvate [EC 2.7.1.40]. Enzyme: pyruvate kinase.
  dAMP <=> Deoxyadenosine. Reaction R02088: dAMP + H2O <=> Deoxyadenosine + Orthophosphate [EC 3.1.3.5, 3.1.3.89]. Catalysed by 5'-nucleotidase (K01081); 5'-nucleotidase (nagD, K02566); 5'/3'-nucleotidase (surE, K03787); 5'-nucleotidase (yfdR, K06952); 5'-deoxynucleotidase (YGK1, HDDC2, K07023); 2',3'-cyclic-nucleotide 2'-phosphodiesterase / 3'-nucleotidase / 5'-nucleotidase (yfkN, K08693); 5'-deoxynucleotidase (yfbR, K08722); 5'-nucleotidase / UDP-sugar diphosphatase (ushA, K11751); 5'-nucleotidase (NT5E, CD73, K19970). Genes: human NT5C1B-RDH14, NT5C3B, NT5C2, NT5DC4, NT5C, NT5E, NT5C3A, NT5M, NT5C1A, NT5C1B, HDDC2; budding yeast YBR242W, YGK1; Arabidopsis AT1G72880, AT4G14930, AT1G26160, AT2G23820; E. coli umpH, umpG, yfdR, yfbR, ushA.
  Deoxyadenosine => Deoxyinosine. Reaction R02556: Deoxyadenosine + H2O <=> Deoxyinosine + Ammonia [EC 3.5.4.4]. Catalysed by adenosine deaminase (add, ADA, K01488); adenosine deaminase CECR1 (CECR1, ADA2, K19572). Genes: human ADA, ADA2; E. coli add.
  Deoxyinosine <=> Hypoxanthine. Reaction R02748: Deoxyinosine + Orthophosphate <=> Hypoxanthine + 2-Deoxy-D-ribose 1-phosphate [EC 2.4.2.1, 2.4.2.4]. Catalysed by purine-nucleoside phosphorylase (punA, PNP, K03783); purine-nucleoside phosphorylase (deoD, K03784). Genes: human PNP; budding yeast PNP1; E. coli xapA, deoD.
  Adenine => 8-Hydroxyadenine. Reaction R12987: Adenine + NAD+ + H2O <=> 8-Hydroxyadenine + NADH + H+ [EC 1.17.1.4]. Catalysed by xanthine dehydrogenase/oxidase (XDH, K00106). Genes: human XDH; Arabidopsis XDH1, XDH2.
  8-Hydroxyadenine => 2,8-Dihydroxyadenine. Reaction R12988: 8-Hydroxyadenine + NAD+ + H2O <=> 2,8-Dihydroxyadenine + NADH + H+ [EC 1.17.1.4]. Catalysed by xanthine dehydrogenase/oxidase (XDH, K00106). Genes: human XDH; Arabidopsis XDH1, XDH2.
  8-Hydroxyadenine => 2,8-Dihydroxyadenine. Reaction R12990: 8-Hydroxyadenine + H2O + Oxygen <=> 2,8-Dihydroxyadenine + Hydrogen peroxide [EC 1.17.3.2]. Catalysed by xanthine dehydrogenase/oxidase (XDH, K00106). Genes: human XDH; Arabidopsis XDH1, XDH2.
  Adenine => 8-Hydroxyadenine. Reaction R12989: Adenine + H2O + Oxygen <=> 8-Hydroxyadenine + Hydrogen peroxide [EC 1.17.3.2]. Catalysed by xanthine dehydrogenase/oxidase (XDH, K00106). Genes: human XDH; Arabidopsis XDH1, XDH2.
  AMP <=> Adenine. Reaction R00190: AMP + Diphosphate <=> Adenine + 5-Phospho-alpha-D-ribose 1-diphosphate [EC 2.4.2.7, 2.4.2.8]. Catalysed by adenine phosphoribosyltransferase (APRT, apt, K00759). Genes: human APRT; budding yeast APT2, APT1; Arabidopsis APT1, APT2, APT4, APT3, APT5; E. coli apt.
  AMP => Adenine. Reaction R10836: AMP + Orthophosphate <=> Adenine + D-Ribose 1,5-bisphosphate [EC 2.4.2.57]. Catalysed by AMP phosphorylase (deoA, K18931).
  Inosine <=> IMP. Reaction R01131: ATP + Inosine <=> ADP + IMP [EC 2.7.1.73]. Catalysed by inosine kinase (gsk, K00892); nucleoside kinase (K22026). Genes: E. coli gsk.
  Inosine => Hypoxanthine. Reaction R01770: Inosine + H2O <=> Hypoxanthine + D-Ribose [EC 3.2.2.1, 3.2.2.2]. Catalysed by purine nucleosidase (K01239); inosine/uridine nucleosidase (inuH, K25589).
  Adenosine <=> AMP. Reaction R00185: ATP + Adenosine <=> ADP + AMP [EC 2.7.1.20, 2.7.1.74]. Catalysed by adenosine kinase (ADK, adoK, K00856). Genes: human ADK; budding yeast ADO1; Arabidopsis ADK1, ADK2.
  Adenosine => Adenine. Reaction R01245: Adenosine + H2O <=> Adenine + D-Ribose [EC 3.2.2.1, 3.2.2.7]. Catalysed by purine nucleosidase (K01239).
  Adenosine <=> Adenine. Reaction R01561: Adenosine + Orthophosphate <=> Adenine + alpha-D-Ribose 1-phosphate [EC 2.4.2.1]. Catalysed by purine-nucleoside phosphorylase (punA, PNP, K03783); purine-nucleoside phosphorylase (deoD, K03784); purine-nucleoside/S-methyl-5'-thioadenosine phosphorylase / adenosine deaminase (LACC1, yfiH, K05810); purine/pyrimidine-nucleoside phosphorylase (ppnP, K09913). Genes: human PNP, LACC1; budding yeast PNP1; E. coli xapA, deoD, yfiH, ppnP.
  Xanthine => 5-Ureido-4-imidazole carboxylate. Reaction R02141: Xanthine + H2O <=> 5-Ureido-4-imidazole carboxylate [EC 3.5.2.-].
  5-Ureido-4-imidazole carboxylate => 5-Amino-4-imidazole carboxylate. Reaction R04857: 5-Ureido-4-imidazole carboxylate + H2O <=> 5-Amino-4-imidazole carboxylate + Ammonia + CO2 [EC 3.5.3.-].
  5-Amino-4-imidazole carboxylate => 5-Aminoimidazole. Reaction R04732: 5-Aminoimidazole + CO2 <=> 5-Amino-4-imidazole carboxylate [EC 4.1.1.-].
  5-Aminoimidazole => Imidazolone. Reaction R04731: 5-Aminoimidazole + H2O <=> Imidazolone + Ammonia [EC 3.5.4.8]. Enzyme: aminoimidazolase.
  Imidazolone => N-Formiminoglycine. Reaction R04026: N-Formiminoglycine <=> Imidazolone + H2O [EC 3.5.2.-].
  N-Formiminoglycine => Glycine. Reaction R02729: 5-Formiminotetrahydrofolate + Glycine <=> Tetrahydrofolate + N-Formiminoglycine [EC 2.1.2.4]. Enzyme: glycine formimidoyltransferase.
  Xanthine => Xanthosine 5'-phosphate. Reaction R02142: Xanthosine 5'-phosphate + Diphosphate <=> Xanthine + 5-Phospho-alpha-D-ribose 1-diphosphate [EC 2.4.2.22, 2.4.2.8]. Catalysed by hypoxanthine phosphoribosyltransferase (hprT, hpt, K00760); xanthine phosphoribosyltransferase (gpt, K00769); xanthine phosphoribosyltransferase (xpt, K03816); bifunctional protein TilS/HprT (tilS-hprT, K15780); hypoxanthine phosphoribosyltransferase (HPT1, K19836). Genes: human HPRT1; budding yeast HPT1; Arabidopsis HGPT; E. coli hpt, gpt.
  Xanthosine 5'-phosphate => Xanthosine. Reaction R02719: Xanthosine 5'-phosphate + H2O <=> Xanthosine + Orthophosphate [EC 3.1.3.5]. Catalysed by 5'-nucleotidase (K01081); 5'-nucleotidase (nagD, K02566); 5'/3'-nucleotidase (surE, K03787); 2',3'-cyclic-nucleotide 2'-phosphodiesterase / 3'-nucleotidase / 5'-nucleotidase (yfkN, K08693); 5'-nucleotidase / UDP-sugar diphosphatase (ushA, K11751); 5'-nucleotidase (NT5E, CD73, K19970). Genes: human NT5C1B-RDH14, NT5C3B, NT5C2, NT5DC4, NT5C, NT5E, NT5C3A, NT5M, NT5C1A, NT5C1B; Arabidopsis AT1G72880, AT4G14930; E. coli umpH, umpG, ushA.
  Xanthosine => Xanthine. Reaction R02143: Xanthosine + H2O <=> Xanthine + D-Ribose [EC 3.2.2.1]. Catalysed by purine nucleosidase (K01239).
  Xanthosine <=> Xanthine. Reaction R02297: Xanthosine + Orthophosphate <=> Xanthine + alpha-D-Ribose 1-phosphate [EC 2.4.2.1, 2.4.2.-]. Catalysed by purine-nucleoside phosphorylase (punA, PNP, K03783); purine-nucleoside phosphorylase (deoD, K03784); purine/pyrimidine-nucleoside phosphorylase (ppnP, K09913). Genes: human PNP; budding yeast PNP1; E. coli xapA, deoD, ppnP.
  5-Hydroxy-2-oxo-4-ureido-2,5-dihydro-1H-imidazole-5-carboxylate => (R)(-)-Allantoin. Reaction R06605: 5-Hydroxy-2-oxo-4-ureido-2,5-dihydro-1H-imidazole-5-carboxylate + H+ <=> (R)(-)-Allantoin + CO2.
  Reaction R03925: (S)-Allantoin <=> (R)(-)-Allantoin [EC 5.1.99.3]. Catalysed by allantoin racemase (hpxA, K16841).
  Allantoate => (S)-Ureidoglycine. Reaction R02423: Allantoate + H2O <=> (S)-Ureidoglycine + Ammonia + CO2 [EC 3.5.3.9]. Catalysed by allantoate deiminase (allC, K02083). Genes: Arabidopsis AAH; E. coli allC.
  (S)-Ureidoglycine => (S)-Ureidoglycolate. Reaction R05554: (S)-Ureidoglycine + H2O <=> (S)-Ureidoglycolate + Ammonia [EC 3.5.3.26]. Catalysed by (S)-ureidoglycine aminohydrolase (ylbA, UGHY, K14977). Genes: Arabidopsis UGLYAH; E. coli allE.
  (S)-Ureidoglycolate <=> Ammonia + CO2 + Glyoxylate. Reaction R00469: (S)-Ureidoglycolate + H2O <=> Glyoxylate + 2 Ammonia + CO2 [EC 3.5.1.116]. Catalysed by ureidoglycolate amidohydrolase (UAH, K18151). Genes: Arabidopsis UAH.
  (S)-Ureidoglycolate <=> Urea + Glyoxylate. Reaction R00776: (S)-Ureidoglycolate <=> Glyoxylate + Urea [EC 4.3.2.3]. Catalysed by ureidoglycolate lyase (allA, K01483). Genes: budding yeast DAL3; E. coli allA.

Name of this pathway: Purine metabolism
KEGG reference pathway map00230
Class: Metabolism > Nucleotide metabolism
